One subsystem of Human-GEM, a genome-scale metabolic model of Homo sapiens: 22 reactions and 27 genes.

- ATP + glyceraldehyde → ADP + D-glyceraldehyde 3-phosphate + H+ in the cytosol. ATP:D-glyceraldehyde 3-phosphotransferase (EC 2.7.1.28), no gene assigned. PMID 12125098.
- D-glucitol + NAD+ ⇌ fructose + H+ + NADH in the cytosol. D-Glucitol:NAD+ 2-oxidoreductase (EC 1.1.1.14), encoded by SORD.
- ATP + fructose → ADP + fructose-1-phosphate + H+ in the cytosol. ATP:D-fructose 1-phosphotransferase (EC 2.7.1.3), encoded by KHK. PMID 2996495, 7833921.
- DHAP + glyceraldehyde ⇌ fructose-1-phosphate in the cytosol. D-fructose 1-phosphate D-glyceraldehyde-3-phosphate-lyase (EC 4.1.2.13), encoded by ALDOC or ALDOB or ALDOA. PMID 5114731, 5655259, 6054986.
- ATP + fructose → ADP + fructose-3-phosphate + H+ in the cytosol. fructose phosphorylation (EC 2.7.1.-), encoded by FN3K or FGGY.
- ATP + fructose → ADP + fructose-6-phosphate + H+ in the cytosol. ATP:D-fructose 6-phosphotransferase (EC 2.7.1.1), encoded by HKDC1 or HK1 or HK2 or HK3. PMID 16906315, 7061426, 7150652, 8717435.
- ATP + fructose-6-phosphate → ADP + fructose-2,6-bisphosphate + H+ in the cytosol. 6-phosphofructo-2-kinase (fructose-6-phosphate) (EC 2.7.1.105), encoded by PFKFB4 or PFKFB2 or PFKFB1 or PFKFB3. PMID 7506254, 7688733.
- fructose-2,6-bisphosphate + H2O → fructose-6-phosphate + Pi in the cytosol. beta-D-fructose-2,6-bisphosphate 2-phosphohydrolase (EC 3.1.3.46, 3.1.3.11), encoded by TIGAR or PFKFB4 or PFKFB2 or PFKFB1 or PFKFB3. PMID 11245921, 12379646, 15170386, 15581487, 16316985, 2837207.
- fructose-6-phosphate ⇌ mannose-6-phosphate in the cytosol. D-mannose-6-phosphate aldose-ketose-isomerase (EC 5.3.1.8), encoded by MPI. PMID 10571009, 12231825, 15033941, 2085314, 7702210, 8381960.
- mannose-6-phosphate → mannose-1-phosphate in the cytosol. D-mannose 6-phosphate 1,6-phosphomutase (EC 5.4.2.8), encoded by PMM1 or PMM2. PMID 10593562, 12889654, 15361947.
- ATP + mannose-1-phosphate → ADP + D-mannose-1,6-bisphosphate + H+ in the cytosol. FAM20B glycosaminoglycan xylosylkinase (mannose-1-phosphate) (EC 2.7.1.-), encoded by FAM20B. PMID 10085245.
- GDP + H+ + mannose-1-phosphate → GDP-mannose + Pi in the cytosol. GDP:D-mannose-1-phosphate guanylyltransferase (EC 2.7.7.22, 2.7.7.13), encoded by GMPPA and GMPPB. PMID 13876695.
- GDP-mannose → GDP-4-dehydro-6-deoxy-D-mannose + H2O in the cytosol. GDP-alpha-D-mannose 4,6-hydro-lyase (GDP-4-dehydro-alpha-D-rhamnose-forming) (EC 4.2.1.47), encoded by GMDS. PMID 9893952.
- GDP-4-dehydro-6-deoxy-D-mannose + H+ + NADPH → GDP-L-fucose + NADP+ in the cytosol. GDP-L-fucose:NADP+ 4-oxidoreductase (3,5-epimerizing) (EC 1.1.1.271), encoded by GFUS.
- GTP + H+ + mannose-1-phosphate → GDP-mannose + PPi in the cytosol. GTP:alpha-D-mannose-1-phosphate guanylyltransferase (EC 2.7.7.13), encoded by GMPPA and GMPPB. PMID 10025667, 8549746, 9451026.
- D-glucitol + NADP+ ⇌ glucose + H+ + NADPH in the cytosol. D-Glucitol:NADP+ 1-oxidoreductase (EC 1.1.1.21), encoded by AKR1B1.
- D-glucitol + NAD+ ⇌ glucose + H+ + NADH in the cytosol. Aldehyde Reductase (EC 1.1.1.21), no gene assigned. PMID 9537432.
- ATP + D-glucitol → ADP + H+ + sorbitol-3-phosphate in the cytosol. FAM20B glycosaminoglycan xylosylkinase (D-glucitol) (EC 2.7.1.-), encoded by FAM20B. PMID 2211634.
- 6-deoxy-L-galactose + ATP ⇌ ADP + H+ + L-fucose-1-phosphate in the cytosol. ATP:6-deoxy-L-galactose 1-phosphotransferase (EC 2.7.1.52), encoded by FCSK. PMID 12056818, 12413479.
- GTP + H+ + L-fucose-1-phosphate → GDP-L-fucose + PPi in the cytosol. GTP:beta-L-fucose-1-phosphate guanylyltransferase (EC 2.7.7.30), encoded by FPGT. PMID 5646162, 6251080.
- 6-deoxy-L-galactose → L-fuculose in the cytosol. L-fucose aldose-ketose-isomerase (EC 5.3.1.25), no gene assigned. PMID 457669, 5050937.
- ATP + mannose → ADP + H+ + mannose-6-phosphate in the cytosol. ATP:D-mannose 6-phosphotransferase (EC 2.7.1.1), encoded by HKDC1 or HK1 or HK2 or HK3. PMID 16906315, 7061426, 7150652, 8717435.

Subsystem: Fructose and mannose metabolism